yatein biosynthesis II

Organisms with evidence: Anthriscus sylvestris
Source: MetaCyc

Steps:
1. (-)-matairesinol + NADPH + H+ + oxygen => (-)-thujaplicatin + NADP+ + H2O (EC 1.14.13.-; RXN-16340)
   enzyme: matairesinol hydroxylase, gene not recorded
2. S-adenosyl-L-methionine + (-)-thujaplicatin => 5-O-methylthujaplicatin + S-adenosyl-L-homocysteine + H+ (EC 2.1.1.M19; RXN-16341)
   enzyme: thujaplicatin 5-O-methyltransferase [Anthriscus sylvestris], encoded by JOMT (A0A024FRG9)
3. S-adenosyl-L-methionine + 5-O-methylthujaplicatin => O4,O5--dimethylthujaplicatin + S-adenosyl-L-homocysteine + H+ (EC 2.1.1.-; RXN-16342)
   enzyme: 5-methylthujaplicatin 4-O-methyltransferase, gene not recorded
4. O4,O5--dimethylthujaplicatin + oxygen + a reduced [NADPH-hemoprotein reductase] => (-)-yatein + an oxidized [NADPH-hemoprotein reductase] + 2 H2O (EC 1.14.19.-; RXN-16343)
   enzyme: yatein synthase, gene not recorded

Genes (1): JOMT

Identifier: PWY-7629
Pathway class: Yatein Biosynthesis
Linked pathways: (-)-yatein -> 6-methoxypodophyllotoxin biosynthesis; (-)-matairesinol -> matairesinol biosynthesis
Expected taxonomic range: Magnoliopsida
Expected taxonomic range: Magnoliopsida
